Pathway figure: Possible ATM pathways contributing to polyomavirus replication (see Discussion)
Paper: Induction and Utilization of an ATM Signaling Pathway by Polyomavirus. Jean Dahl, et al. J Virol. 2005 Oct;79(20):13007-13017. PMC1235815, F7
Possible Homo sapiens genes, matched automatically to the figure's text: ATM, MDM2, C2, BRCA1, CDC25A, CDC25C, CDK2
